p-Cymene degradation pathway (EAWAG Biocatalysis/Biodegradation Database)

p-Cymene Pathway Map
p-Cymene is one of the alkyl-substituted aromatic hydrocarbons which are found in volatile oils from over 100 plants. As an initial step, Pseudomonas putida F1 degrades p-cymene by oxidizing the benzylic methyl group to yield p-cumic alcohol (Eaton, 1997). The p-cumic alcohol can then be further catabolised to isobutyrate, pyruvate, and acetyl-CoA by Pseudomonas putida PL (Eaton, 1996). Similar methyl group oxidations are found in other methyl substituted aromatic compounds including toluene, xylenes, methylnaphthalene and p-cresol. The p-cymene pathway is widespread and predominant for the degradation of para-alkyl substituted toluenes or benzoates.
Organisms known to start this pathway: Pseudomonas putida F1; Pseudomonas putida PL.

Reactions in order from the starting compound:
1. p-Cymene + NADH + O2 => p-Cumic alcohol + NAD+ + OH-; catalysed by p-cymene methyl hydroxylase (EC 1.14.13.-); rule bt0036: aromatic Methyl to primary Alcohol; reference: Eaton RW. J Bacteriol (1997) 179(10): 3171-80.
2. p-Cumic alcohol + NAD+ => p-Cumic aldehyde + NADH + H+; catalysed by p-cumic alcohol dehydrogenase (EC 1.1.1.-); rule bt0001: primary Alcohol to Aldehyde; reference: Eaton RW. J Bacteriol (1997) 179(10): 3171-80.
3. p-Cumic aldehyde + NAD+ + OH- => p-Cumate + NADH + H+; catalysed by aryl-aldehyde dehydrogenase (EC 1.2.1.29); rule bt0003: Aldehyde to Carboxylate; reference: Eaton RW. J Bacteriol (1997) 179(10): 3171-80.
4. p-Cumate + NADH + H+ + O2 => cis-2,3-Dihydroxy-2,3-dihydro-p-cumate + NAD+; catalysed by p-cumate 2,3-dioxygenase (EC 1.14.12.-); rule bt0367: vic-unsubstituted Aromatic to vic-Dihydrodihydroxyaromatic; reference: Eaton RW. J Bacteriol (1996) 178(5): 1351-62.
5. cis-2,3-Dihydroxy-2,3-dihydro-p-cumate + NAD+ => 2,3-Dihydroxy-p-cumate + NADH + H+; catalysed by 2,3-dihydroxy-2,3-dihydro-p-cumate dehydrogenase (EC 1.3.1.58); rule bt0255: vic-Dihydrodihydroxyaromatic to vic-Dihydroxyaromatic; reference: Eaton RW. J Bacteriol (1996) 178(5): 1351-62.
6. 2,3-Dihydroxy-p-cumate + O2 => 2-Hydroxy-3-carboxy-6-oxo-7-methylocta-2,4-dienoate; catalysed by 2,3-dihydroxy-p-cumate dioxygenase (EC 1.13.11.-); rule bt0008: vic-Dihydroxybenzenoid to extradiol ring cleavage; reference: Eaton RW. J Bacteriol (1996) 178(5): 1351-62.
7. 2-Hydroxy-3-carboxy-6-oxo-7-methylocta-2,4-dienoate => 2-Hydroxy-6-oxo-7-methylocta-2,4-dienoate + CO2; catalysed by 2-hydroxy-3-carboxy-6-oxo-7-methylocta-2,4-dienoate decarboxylase (EC 4.1.1.-); reference: Eaton RW. J Bacteriol (1996) 178(5): 1351-62.
8. 2-Hydroxy-6-oxo-7-methylocta-2,4-dienoate + H2O => cis-2-Hydroxypenta-2,4-dienoate + Isobutyrate; catalysed by 2-hydroxy-6-oxo-7-methylocta-2,4-dienoate hydrolase (EC 3.7.1.-); rule bt0040: 1-Aldo/keto-2,4-diene-5-ol to Carboxylate + 1-ene-4-one; reference: Eaton RW. J Bacteriol (1996) 178(5): 1351-62.

Text map:
                  p-Cymene
            Pseudomonas putida F1
                      |
                      | p-cymene
                      | hydroxylase
                      |
                      v
                   p-Cumic
                   alcohol
                      |
                      | p-cumic
                      | alcohol
                      | dehydrogenase
                      |
                      v
                   p-Cumic
                   aldehyde
                      |
                      | p-cumic aldehyde
                      | dehydrogenase
                      |
                      v
                  p-Cumate
            Pseudomonas putida PL
                      |
                      | p-cumate
                      | 2,3-dioxygenase
                      |
                      v
             cis-2,3-Dihydroxy-
                2,3-dihydro-
                  p-cumate
                      |
                      | 2,3-dihydroxy-
                      | 2,3-dihydro-
                      | p-cumate
                      | dehydrogenase
                      |
                      v
               2,3-Dihydroxy-
                  p-cumate
                      |
                      | 2,3-dihydroxy-
                      | p-cumate
                      | dioxygenase
                      |
                      v
            2-Hydroxy-3-carboxy-
             6-oxo-7-methylocta-
                2,4-dienoate
                      |
                      | 2-hydroxy-3-carboxy-
                      | 6-oxo-7-methylocta-
                      | 2,4-dienoate
                      | decarboxylase
                      |
                      v
          2-Hydroxy-6-oxo-7-methyl-
             octa-2,4-dienoate
                      |
                      | 2-hydroxy-6-oxo-
                      | 7-methylocta-
                      | 2,4-dienoate
                      | hydrolase
                      |
                      v
      cis-2-Hydroxy-  +  Isobutyrate
    penta-2,4-dienoate
              |
              |
              |
              v
           to the
      4-Chlorobiphenyl
           Pathway